(10S)-10-methyl-3,5,9,11,15-pentahydroxyheptadec-6-enoyl-[SpnD polyketide synthase] (cpd48407) in ModelSEED biochemistry

formula C32H58N3O14PR2S, charge 0; SMILES *[NH2+][C@@H](COP(=O)([O-])OCC(C)(C)[C@@H](O)C(=O)NCCC(=O)NCCSC(=O)CC(O)CC(O)/C=C/CC(O)[C@@H](C)C(O)CCCC(O)CC)C(*)=O

MetaCyc 10-methyl-3-5-9-11-15-pentahydroxyheptadec-6-enoyl-SpnD

Formed in:
- NADPH + 2 H+ + Malonyl-CoA + (8S)-3,7,9,13-tetrahydroxy-8-methylpentadec-4-enoyl-[SpnD polyketide synthase] <=> NADP + CoA + CO2 + (10S)-10-methyl-3,5,9,11,15-pentahydroxyheptadec-6-enoyl-[SpnD polyketide synthase] (rxn57469)
Consumed in:
- NADPH + 2 H+ + Malonyl-CoA + (10S)-10-methyl-3,5,9,11,15-pentahydroxyheptadec-6-enoyl-[SpnD polyketide synthase] + a holo [SpnE polyketide synthase] <=> H2O + NADP + CoA + CO2 + (12S)-12-methyl-5,7,11,13,17-pentahydroxynonadec-2,8-dienoyl-[SpnE polyketide synthase] + a holo [SpnD polyketide synthase] (rxn57748)